MOBP (Homo sapiens): relations recorded in Comparative Toxicogenomics Database
Gene-to-gene relations here were derived automatically, often by joining two papers through a shared chemical. They need not mean that one gene acts on the other.

MOBP is affected by CGP 52608 [PMID 28238834]; benzo[a]pyrene [PMID 22316170, 27901495]; bisphenol A [PMID 31601247]; mercury dichloride [PMID 27188386]; methotrexate [PMID 24449571]; silicon dioxide [PMID 23806026]; sodium arsenite [PMID 28589171]; valproic acid [PMID 29154799].
MOBP is in a complex with RORA.